MAP3K10 (Homo sapiens): relations recorded in HumanCyc
Pathway Commons derived these pairs by rule from the database's reactions. Any PMIDs belong to those reactions, and may not test the pair.

MAP3K10 catalyses a step that follows the step catalysed by OGA [PMID 11788610].